Caption: A variety of drugs act at different anatomic locations along the pain signaling pathway. Ketamine modulates pain at the dorsal horn of the spinal cord
Paper: Intravenous sub-anesthetic ketamine for perioperative analgesia. Andrew W Gorlin, et al. J Anaesthesiol Clin Pharmacol. 2016 Apr-Jun;32(2):160-167. PMC4874067, F1
Pathway figure: A variety of drugs act at different anatomic locations along the pain signaling pathway
